Pathway figure: Activation of GPCR signaling pathway in macrophages
Paper: Signaling pathways in macrophages: molecular mechanisms and therapeutic targets. Ming Li, et al. MedComm (2020). 2023 Oct;4(5):e349. PMC10495745, F5
Automatic matches of the figure's words to Homo sapiens gene names (unchecked): LRP5, LRP6, CCL5, CCL2, GSK3B, RHOA, APC, RAC1, CDC42, STAT1, STAT3

Caption: Activation of GPCR signaling pathway in macrophages. Chemokines such as CCL2/CCL5, and lactic acid, are signaling molecules that bind to GPCRs causing conformational changes that activate the dissociation of G proteins into Gα and Gβγ. Gα activates PKA by promoting cAMP production, inducing CREB phosphorylation and nuclear translocation thereby promoting anti‐inflammatory cytokine production and macrophage M2 polarization. PKA also inhibits STAT1 phosphorylation and promotes STAT3 phosphorylation contributing to M2 macrophage polarization. Wnt combines with its receptor Fzd 1 to activate downstream signal transduction and further regulate macrophage polarization and function. Wnt2b and Wnt3a inhibit the destruction complex formed by APC, Axin, βTrCP and GSK‐3β through Dvl, leading to the accumulation of β‐catenin and its translocation to the nucleus where it binds to TCF/LEF to mediate anti‐inflammatory and M2‐related gene expression. In contrast, Wnt5a binding to Fzd5 activates the phagocytic activity and pro‐inflammatory response of macrophages through Dvl activation of RhoA, Rac1/Cdc42, and PLC. Abbreviations: GPCR, G‐protein‐coupled receptors; AC, adenylate cyclase; cAMP, cyclic adenosine monophosphate; PKA, protein kinase A; CREB, cAMP‐response element binding protein; Wnt, wingless homolog; Fzd, Frizzled; LRP, LDL receptor‐related protein; Dvl, dishevelled; PLC, phospholipase C; DAG, diacylglycerol; IP3, inositol triphosphate; CaMKII, calmodulin‐dependent protein kinase type II; NFAT, nuclear factor of activated T cells; ROCK, Rho‐associated kinase; CK‐1, casein kinase 1; TCF, T‐cell factor; LEF, lymphoid enhancer‐binding factor. (Created with BioRender.com).
